Ortholog: oligosaccharyltransferase complex subunit OSTC
KEGG ortholog K26501
Symbol: OSTC

## Reactions catalysed
* Protein asparagine + G00008 <=> Dolichyl diphosphate + G00009 (R05976)

## Pathways
* N-Glycan biosynthesis (map00510)
* Various types of N-glycan biosynthesis (map00513)
* Protein processing in endoplasmic reticulum (map04141)

## Functional classification
* Glycosyltransferase reactions [br08203.html] > N-Acetylglucosaminyltransferase reactions

## Genes in model organisms
* Homo sapiens (human): OSTC, OSTCP2
* Mus musculus (house mouse): Ostc
* Drosophila melanogaster (fruit fly): CG9662
* Arabidopsis thaliana (thale cress): AT4G29870
* Rattus norvegicus (rat): Ostc
* Danio rerio (zebrafish): ostc
* Oryza sativa japonica (Japanese rice): 4329143

## Cross-references
* GO: 0008250
* TC: 1.A.76.2 9.B.142.3

## References
* Wilson CM et al. DC2 and keratinocyte-associated protein 2 (KCP2), subunits of the oligosaccharyltransferase complex, are regulators of the gamma-secretase-directed  processing of amyloid precursor protein (APP). J Biol Chem 286:31080-91 (2011) doi:10.1074/jbc.M111.249748
* Ramirez AS et al. Cryo-electron microscopy structures of human oligosaccharyltransferase complexes OST-A and OST-B. Science 366:1372-1375 (2019) doi:10.1126/science.aaz3505
